Left side:
- (24S)-24,25-epoxycucurbitadienol: CHEBI:229949; formula C30H50O2, charge 0; SMILES C[C@H](CC[C@@H]1OC1(C)C)[C@H]1CC[C@@]2(C)[C@@H]3CC=C4[C@@H](CC[C@H](O)C4(C)C)[C@]3(C)CC[C@]12C
- H2O [water]: CHEBI:15377; formula H2O, charge 0; SMILES O
Right side:
- (24R)-24,25-dihydroxycucurbitadienol: CHEBI:229950; formula C30H52O3, charge 0; SMILES C[C@H](CC[C@@H](O)C(C)(C)O)[C@H]1CC[C@@]2(C)[C@@H]3CC=C4[C@@H](CC[C@H](O)C4(C)C)[C@]3(C)CC[C@]12C
Reaction SMILES (left to right): [H][C@@]12C/C=C3/C(C)(C)[C@@H](O)CC[C@@]3([H])[C@]1(C)CC[C@@]1(C)[C@@]2(C)CC[C@]1([H])[C@H](C)CC[C@@H]1OC1(C)C.[H]O[H]>>[H][C@@]12C/C=C3/C(C)(C)[C@@H](O)CC[C@@]3([H])[C@]1(C)CC[C@@]1(C)[C@@]2(C)CC[C@]1([H])[C@H](C)CC[C@@H](O)C(C)(C)O
Status: approved, chemically balanced.

Enzymes curated in Swiss-Prot (3 proteins, 1 organisms):
- Siraitia grosvenorii (Monk's fruit) (Momordica grosvenorii): EPH1, Epoxide hydrolase 1 (P0DO68; physiological direction left-to-right; experimental; PMID:27821754); EPH2, Epoxide hydrolase 2 (P0DO69; physiological direction left-to-right; experimental; PMID:27821754); EPH3, Epoxide hydrolase 3 (P0DO70; physiological direction left-to-right; experimental; PMID:27821754)

Literature: PMID:27821754

These participants make up RHEA:81855: (24S)-24,25-epoxycucurbitadienol + H2O = (24R)-24,25-dihydroxycucurbitadienol
Gene Ontology function: GO:0004301 epoxide hydrolase activity
Specific form of: an epoxide + H2O = an ethanediol (RHEA:19037)
